Organism: Bordetella bronchiseptica (strain ATCC BAA-588 / NCTC 13252 / RB50) (Alcaligenes bronchisepticus)

Member: Thymidylate synthase, gene thyA (BB0872), UniProt Q7WP13, EC 2.1.1.45
  dUMP + (6R)-5,10-methylene-5,6,7,8-tetrahydrofolate = 7,8-dihydrofolate + dTMP [RHEA:12104]
  Location: Cytoplasm
  Evidence for the pathway: by sequence model

Pathway: dTTP biosynthesis (pyrimidine metabolism) in Bordetella bronchiseptica (strain ATCC BAA-588 / NCTC 13252 / RB50) (Alcaligenes bronchisepticus).
